MNXR194053: reaction in the MetaNetX namespace

Reaction: holo-[(phenol)carboxyphthiodiolenone synthase] + docosanoyl-AMP = docosanoyl-[(phenol)carboxyphthiodiolenone synthase] + AMP
Not balanced or not checked.
Compounds:
- holo-[(phenol)carboxyphthiodiolenone synthase] (MNXM1090853; rheaG:14271)
- docosanoyl-AMP (MNXM164577; chebi:142980), C32H55N5O8P, charge -1, SMILES CCCCCCCCCCCCCCCCCCCCCC(=O)OP(=O)([O-])OC[C@H]1O[C@@H](N2C=NC3=C2N=CN=C3N)[C@H](O)[C@@H]1O
- docosanoyl-[(phenol)carboxyphthiodiolenone synthase] (MNXM1091015; rheaG:14987)
- AMP (MNXM728294; chebi:456215), C10H12N5O7P, charge -2, SMILES NC1=NC=NC2=C1N=CN2[C@@H]1O[C@H](COP(=O)([O-])[O-])[C@@H](O)[C@H]1O

The same reaction in each source database:
- Rhea 59204: docosanoyl-AMP + holo-[(phenol)carboxyphthiodiolenone synthase] = docosanoyl-[(phenol)carboxyphthiodiolenone synthase] + AMP + H(+)
